Drug group: Terazosin
KEGG drug group DG00491

[Class]
* Cardiovascular agent
* DG01466  Adrenergic receptor antagonist
* DG01465  alpha-Adrenergic receptor antagonist
* DG01457  alpha1-Adrenergic receptor antagonist
* DG03231  Antihypertensive

[Members]
* D08569  Terazosin (INN)
* D00610  Terazosin hydrochloride (USP); Terazosin hydrochloride hydrate (JAN)  <JP/US>
* D11585  Terazosin hydrochloride anhydrous  <US>

[Comment]
* ATC code: G04CA03
